A human disease entry

## Genes
- EIF2S3 (eukaryotic translation initiation factor 2 subunit gamma)

## Pathways
- Nucleocytoplasmic transport (hsa03013)

Name of this disease: MEHMO syndrome
KEGG disease H02195
Category: Congenital malformation

MEHMO syndrome is a rare X-linked syndrome characterised by mental retardation, epileptic seizures, hypogenitalism, microcephaly and obesity. It has been reported that MEHMO syndrome is associated with mutations in the X chromosome gene EIF2S3. EIF2S3 encodes the subunit of the eukaryotic translation initiation factor 2 (eIF2).

## Parent group
- X-linked syndromic intellectual developmental disorder

## Classification
- Human diseases in ICD-11 classification > 20 Developmental anomalies > Multiple developmental anomalies or syndromes > LD29  Syndromes with obesity as a major feature

## Cross-references
- ICD-11: LD29
- MeSH: C537451
- OMIM: 300148

## References
- Leshinsky-Silver E et al. MEHMO (Mental retardation, Epileptic seizures, Hypogenitalism, Microcephaly, Obesity): a new X-linked mitochondrial disorder. Eur J Hum Genet 10:226-30 (2002) doi:10.1038/sj.ejhg.5200791
- Skopkova M et al. EIF2S3 Mutations Associated with Severe X-Linked Intellectual Disability Syndrome MEHMO. Hum Mutat 38:409-425 (2017) doi:10.1002/humu.23170
